Pathway figure: Regulation of Intrinsic pathway by E3 ligases and DUBs
Paper: Delineating Crosstalk Mechanisms of the Ubiquitin Proteasome System That Regulate Apoptosis. Ishita Gupta, et al. Front Cell Dev Biol. 2018;6:11. PMC5811474, F3
Text mining of the figure suggests these Homo sapiens genes: RNF7, BAD, TRIM39, APC, TRIM2, UBR5, BAX, TRIM22, XIAP, TRIM32, MEI1

Caption: Regulation of Intrinsic pathway by E3 ligases and DUBs. Multiple signals such as DNA damage, unfolded protein response, cytokine deprivation, free radical generating compounds, removal of nutrients, oxygen or growth factors, and endoplasm reticulum stress etc. contributes in the activation of intrinsic or the mitochondrial apoptotic pathway. Following stress, two proapoptotic Bcl-2 (B-cell lymphoma 2) proteins- Bax (Bcl-2 associated X protein) and Bak (Bcl-2 homologous antagonist killer) are activated upon structural changes. They move to the mitochondria, homodimerizes, and generate pores onto the mitochondrial surface, which enhances the membrane permeabilization and cytochrome c then starts to releases. In the presence of ATP, cytochrome c associates with Apaf-1, leading to self-oligomerization of Apaf-1 via CED-4 domains. This leads to the exposure of CARDs of Apaf-1. When these CARDs domain of Apaf-1 and caspase-9 binds, an apoptosome is formed. Dimerization of procaspase-9 forms an active caspase-9, which further activates the caspase-3 and 7 to commit cell death. Bcl-2 family proteins are categorized as antiapoptotic [Bcl-2, Bcl-xl (Bcl-extra-large), Bcl-w, Mcl-1 (Myeloid leukemia cell differentiation 1), Bcl-b and A1], proapoptotic (Bax, Bak, and Bok (Bcl-2 related ovarian killer)] and regulatory BH3-only proteins [Bad (Bcl-2 antagonist of cell death), Bik (Bcl-2-interacting killer), Bid (BH3-interacting domain death agonist), Bim (Bcl-2 interactor mediator of cell death), Bmf (Bcl-2-modifying factor), Noxa, and Puma (p53 upregulated modulator of apoptosis)], Antiapoptotic proteins suppress the apoptotic signals by limiting Bax and Bak thus blocking cytochrome-c release. In case of cellular stress, Bim and Noxa counteract the effect of antiapoptotic proteins. BH3-only proteins release Bax-Bak from inhibition thus promoting Momp (Mitochondrial outer membrane potential) and apoptosis. The IAPs (inhibitors of apoptosis) are the negative regulators of the intrinsic pathway. XIAP (X-linked Inhibitor of Apoptosis Protein) is one of the IAP to be seen upregulated in cancer and is an inhibitor of caspase. Activation of the intrinsic apoptotic pathway leads to the release of Smac/Diablo (Second mitochondrial activator of caspases or direct IAP binding protein with low pI), Omi/HtrA2 (Omi stress-regulated endoprotease or High-temperature requirement A2) and Arts (Apoptosis-related protein in the TGF-beta signaling pathway) into the cytosol. Smac/Diablo and Omi/HtrA2, when released into cytosol upon stimuli, use their IBM (IAP-binding motif) domain to bind to the BIR2 and BIR3 domains of the IAPs. They prevent the XIAPs ability to inhibit caspases and thus mediate apoptosis. Arts interact with residues of the BIR3 domain of XIAP distinct from Smac/Diablo and Omi/HtrA2 suggesting it to antagonize XIAP in a different way. Several E3 ligase and DUBs involved at different stages of the pathway are shown as red ovals.
